INPP5B
Organism: Homo sapiens

Complexes listed under this subunit:
INPP5B x2 [PDB; PDB:3n9v, PDB:5a7j]